EC 3.2.1.120: oligoxyloglucan beta-glycosidase (BRENDA)
Reaction: Hydrolysis of (1->4)-beta-D-glucosidic links in oligoxyloglucans so as to remove successive isoprimeverose [i.e. alpha-xylo-(1->6)-beta-D-glucosyl-] residues from the non-reducing chain ends
Class: Hydrolases > Glycosylases > Glycosidases, i.e. enzymes that hydrolyse O- and S-glycosyl compounds
Synonyms: EglC, family-74 xyloglucanase, hydrolase, oligoxyloglucan, IPase, isoprimeverose-producing oligoxyloglucan hydrolase, oligoxyloglucan hydrolase, XEH, XGH, XTH, xyloglucan endohydrolase, xyloglucan endotransglucosylase/hydrolase, xyloglucan hydrolase, xyloglucan-specific endo-beta-1,4-glucanase
MetaCyc pathways: xyloglucan degradation II (exoglucanase)

Protein:
- Arabidopsis thaliana, Aspergillus oryzae, Aspergillus niger, Thermobifida fusca, Trichoderma viride, Vigna angularis, Aspergillus aculeatus [Rose 2002, Kato 1985, Hasper 2002, Irwin 2003, Vincken 1997, Tabuchi 1997, Pauly 1999]
- M451; Penicillium sp. M451 [Konishi 1998]
- M451; M9; Penicillium sp. [Konishi 1998]
- M9; Penicillium sp. M9 [Konishi 1998]
- Ohwi et Ohnashi; Vigna angularis [Kaku 2002]
- Y1; Oerskovia sp., Oerskovia sp. Y1 [Yaoi 2007]
- auxin-treated; Pisum sativum [Matsumoto 1997]
- var. Golden delicious; Malus malus [Vincken 1997]
- AO090701000274 (Q2U8V9); Aspergillus oryzae, Aspergillus oryzae ATCC 42149 [Matsuzawa 2019, Matsuzawa 2016]

Reaction and mechanism:
- R1-Glcbeta(1-4)Glcbeta[Xylbeta(1-6)Glcbeta(1-4)](1-4)Glcbeta(1-4)Glcbeta(1-4)-R2 + H2O = R1-Glcbeta(1-4)Glcbeta(1-4)Glcbeta(1-4)Glcbeta(1-4)-R2 + 6-O-beta-D-xylopyranosyl-beta-D-glucopyranose (inverting mechanism); Thermobifida fusca [Irwin 2003]
- R1-Glcbeta(1-4)Glcbeta[Xylbeta(1-6)Glcbeta(1-4)](1-4)Glcbeta(1-4)Glcbeta(1-4)-R2 + H2O = R1-Glcbeta(1-4)Glcbeta(1-4)Glcbeta(1-4)Glcbeta(1-4)-R2 + 6-O-beta-D-xylopyranosyl-beta-D-glucopyranose (mechanism); Arabidopsis thaliana [Rose 2002]
- R1-Glcbeta(1-4)Glcbeta[Xylbeta(1-6)Glcbeta(1-4)](1-4)Glcbeta(1-4)Glcbeta(1-4)-R2 + H2O = R1-Glcbeta(1-4)Glcbeta(1-4)Glcbeta(1-4)Glcbeta(1-4)-R2 + 6-O-beta-D-xylopyranosyl-beta-D-glucopyranose (stereoselective cleavage of substrate); Aspergillus aculeatus [Pauly 1999]

Natural substrates and products:
- enzyme allows for use of cellulose as carbon source by breaking down surrounding cellulose fibrils; Thermobifida fusca [Irwin 2003]
- enzyme is capable of hydrolizing xyloglucans within the native cell wall architecture, thereby increasing the cell wall extensibility; Vigna angularis [Kaku 2002]
- main roles of enzyme are wall restructuring and integration/wall assembly; Arabidopsis thaliana [Rose 2002]
- oligoxyloglucan + H2O -> isoprimeverose + ? (the enzyme is involved in utilization of oligoxyloglucans as carbon sources); Aspergillus oryzae, Aspergillus oryzae ATCC 42149 [Matsuzawa 2016]
- xyloglucan + H2O -> isoprimeverose + ? (the combinations of beta-galactosidase LacA and isoprimeverose-producing oligoxyloglucan hydrolase IpeA is crucial for xyloglucan degradation. Specifically, the combination of LacA and IpeA is a key step in the degradation of xyloglucan oligosaccharides, because IpeA requires LacA for the removal of galactopyranosyl residues, which prevent IpeA activity, and LacA requires IpeA for the removal of isoprimeverose units, which interfere with the formation of the LacA-xyloglucan oligosaccharide complex); Aspergillus oryzae, Aspergillus oryzae ATCC 42149 [Matsuzawa 2019]
- xyloglucan fragment oligosaccharide + H2O -> isoprimeverose (highly specific for; product: isoprimeverose is split off from the nonreducing end of the backbone of the substrate); Aspergillus oryzae [Kato 1985]

Substrates and products:
- no substrate: (1-3,1-4)-beta-glucan; Pisum sativum [Matsumoto 1997]
- no substrate: carboxymethylcellulose, swollen cellulose; Pisum sativum, Thermobifida fusca [Matsumoto 1997, Irwin 2003]
- no substrate: cellulose derivatives; Vigna angularis, Penicillium sp., Penicillium sp. M451, Penicillium sp. M9 [Tabuchi 1997, Konishi 1998]
- no substrate: xylan; Aspergillus niger [Hasper 2002]
- (Xylbeta(1-6))Glcbeta(1-4)(Xylbeta(1-6))Glcbeta(1-4)Glc + H2O -> beta-D-xylose + Xylbeta(1-6)Glcbeta(1-4)Glc; Oerskovia sp., Oerskovia sp. Y1 [Yaoi 2007]
- 4-nitrophenyl beta-D-galactopyranoside + H2O -> 4-nitrophenol + beta-D-galactopyranose; Aspergillus oryzae, Aspergillus oryzae ATCC 42149 [Matsuzawa 2016]
- 4-nitrophenyl beta-D-glucopyranoside + H2O -> 4-nitrophenol + beta-D-glucopyranose; Aspergillus oryzae, Aspergillus oryzae ATCC 42149 [Matsuzawa 2016]
- alpha-D-Xyl-(1->6)-beta-D-Glc + H2O -> ?; Aspergillus oryzae, Aspergillus oryzae ATCC 42149 [Matsuzawa 2016]
- alpha-D-Xyl-(1->6)-beta-D-Glc-(1->4)-[alpha-D-Xyl-(1->6)]-beta-D-Glc-(1->4)-[alpha-D-Xyl-(1->6)]-beta-D-Glc-(1->4)-beta-D-Glc + H2O -> ?; Aspergillus oryzae [Matsuzawa 2016]
- alpha-D-Xyl-(1->6)-beta-D-Glc-(1->4)-[alpha-D-Xyl-(1->6)]-beta-D-Glc-(1->4)-[alpha-D-Xyl-(1->6)]-beta-D-Glc-(1->4)-beta-D-Glc + H2O -> alpha-D-Xyl-(1->6)-beta-D-Glc-(1->4)-[alpha-D-Xyl-(1->6)]-beta-D-Glc-(1->4)-beta-D-Glc + alpha-D-Xyl-(1->6)-beta-D-Glc; Aspergillus oryzae [Matsuzawa 2016]
- alpha-D-Xyl-(1->6)-beta-D-Glc-(1->4)-[alpha-D-Xyl-(1->6)]-beta-D-Glc-(1->4)-beta-D-Glc + H2O -> ?; Aspergillus oryzae [Matsuzawa 2016]
- alpha-D-Xyl-(1->6)-beta-D-Glc-(1->4)-[beta-D-Gal-(1->2)-alpha-D-Xyl-(1->6)]-beta-D-Glc-(1->4)-[beta-D-Gal-(1->2)-alpha-D-Xyl-(1->6)]-beta-D-Glc + H2O -> ?; Aspergillus oryzae [Matsuzawa 2016]
- apple unextractable solid + H2O -> oligosaccharide + ?; Malus malus [Vincken 1997]
- azo-cellulose + H2O -> oligosaccharide + ?; Aspergillus niger [Hasper 2002]
- azuki bean cell wall + H2O -> fragments of 50000 Da + ?; Vigna angularis [Tabuchi 1997]
- beta-glucan + H2O -> oligosaccharide + ?; Aspergillus niger [Hasper 2002]
- chemically modified cellulose + H2O -> oligosaccharide + ?; Aspergillus niger [Hasper 2002]
- chemically modified cellulose + H2O -> oligosaccharide + ? (best substrate); Trichoderma viride [Vincken 1997]
- oligoxyloglucan + H2O -> isoprimeverose + ? (the enzyme recognizes and releases isoprimeverose (alpha-D-xylopyranose-(1,6)-D-glucopyranose) units from the non-reducing ends of oligoxyloglucans. Xylopyranosyl-branching at the non-reducing ends was vital for IPase activity, and galactosylation at alpha-(1,6)-linked xylopyranosyl side chain completely abolishes activity. Hepta-oligoxyloglucan saccharide (Xyl3Glc4) substrate is preferred over tri-(Xyl1Glc2) and tetra-(Xyl2Glc2) oligoxyloglucan saccharides substrates. IpeA transfers isoprimeverose units to other saccharides, indicating transglycosylation activity); Aspergillus oryzae, Aspergillus oryzae ATCC 42149 [Matsuzawa 2016]
- tamarind xyloglucan + H2O -> oligosaccharide + ?; Aspergillus niger, Thermobifida fusca, Vigna angularis [Hasper 2002, Irwin 2003, Tabuchi 1997]
- Xylbeta(1-6)Glcbeta(1-4)(Xylbeta(1-6))Glcbeta(1-4)(Xylbeta(1-6))Glcbeta(1-4)Glc + H2O -> beta-D-xylose + (Xylbeta(1-6))Glcbeta(1-4)(Xylbeta(1-6))Glcbeta(1-4)Glc; Oerskovia sp., Oerskovia sp. Y1 [Yaoi 2007]
- Xylbeta(1-6)Glcbeta(1-4)(Xylbeta(1-6))Glcbeta(1-4)(Xylbeta(1-6))Glcbeta(1-4)Glc + isoprimeverose -> Xylbeta(1-6)Glcbeta(1-4)(Xylbeta(1-6))Glcbeta(1-4)(Xylbeta(1-6))Glcbeta(1-4)(Xylbeta(1-6))Glcbeta(1-4)Glc; Oerskovia sp., Oerskovia sp. Y1 [Yaoi 2007]
- Xylbeta(1-6)Glcbeta(1-4)Glc + H2O -> Xylbeta(1-6)Glc + beta-D-glucopyranose; Oerskovia sp., Oerskovia sp. Y1 [Yaoi 2007]
- xyloglucan + H2O -> isoprimeverose + ? (isoprimeverose-producing oligoxyloglucan hydrolase requires LacA for the removal of galactopyranosyl residues); Aspergillus oryzae, Aspergillus oryzae ATCC 42149 [Matsuzawa 2019]
- xyloglucan fragment oligosaccharide + H2O -> isoprimeverose; Arabidopsis thaliana, Vigna angularis, Thermobifida fusca, Trichoderma viride, Malus malus, Aspergillus aculeatus, Penicillium sp., Penicillium sp. M451, Penicillium sp. M9 [Rose 2002, Kaku 2002, Irwin 2003, Vincken 1997, Pauly 1999, Konishi 1998]
- xyloglucan fragment oligosaccharide + H2O -> isoprimeverose (specifically cleaves 1,4-beta-glucosyl-linkages; product: products are nona- and heptasaccharides); Pisum sativum [Matsumoto 1997]

Inhibitors (-):
- Cu2+; Aspergillus oryzae [Kato 1985]
- Fe2+; Aspergillus oryzae [Kato 1985]
- Fe3+; Aspergillus oryzae [Kato 1985]
- Hg2+; Aspergillus oryzae [Kato 1985]
- SDS; Aspergillus oryzae [Kato 1985]

KM:
- 0.0024 mM for tamarind xyloglucan (50°C, pH 7.5); Thermobifida fusca [Irwin 2003]
- 0.7 mM for Xylbeta(1-6)Glcbeta(1-4)(Xylbeta(1-6))Glcbeta(1-4)(Xylbeta(1-6))Glcbeta(1-4)Glc; Oerskovia sp. [Yaoi 2007]
- 0.966 mM for xyloglucan oligosaccharide (50°C, pH 7.5); Thermobifida fusca [Irwin 2003]
- 1.79 mM for alpha-D-Xyl-(1->6)-beta-D-Glc-(1->4)-[alpha-D-Xyl-(1->6)]-beta-D-Glc-(1->4)-beta-D-Glc (pH 4.5, 60°C); Aspergillus oryzae [Matsuzawa 2016]
- 2.35 mM for alpha-D-Xyl-(1->6)-beta-D-Glc-(1->4)-[beta-D-Gal-(1->2)-alpha-D-Xyl-(1->6)]-beta-D-Glc-(1->4)-[beta-D-Gal-(1->2)-alpha-D-Xyl-(1->6)]-beta-D-Glc (pH 4.5, 60°C); Aspergillus oryzae [Matsuzawa 2016]
- 4.03 mM for alpha-D-Xyl-(1->6)-beta-D-Glc (pH 4.5, 60°C); Aspergillus oryzae [Matsuzawa 2016]

kcat:
- 1216 s-1 for alpha-D-Xyl-(1->6)-beta-D-Glc-(1->4)-[alpha-D-Xyl-(1->6)]-beta-D-Glc-(1->4)-beta-D-Glc (pH 4.5, 60°C); Aspergillus oryzae [Matsuzawa 2016]
- 532 s-1 for alpha-D-Xyl-(1->6)-beta-D-Glc (pH 4.5, 60°C); Aspergillus oryzae [Matsuzawa 2016]
- 661 s-1 for alpha-D-Xyl-(1->6)-beta-D-Glc-(1->4)-[beta-D-Gal-(1->2)-alpha-D-Xyl-(1->6)]-beta-D-Glc-(1->4)-[beta-D-Gal-(1->2)-alpha-D-Xyl-(1->6)]-beta-D-Glc (pH 4.5, 60°C); Aspergillus oryzae [Matsuzawa 2016]

kcat/KM:
- 132 mM-1 s-1 for alpha-D-Xyl-(1->6)-beta-D-Glc (pH 4.5, 60°C); Aspergillus oryzae [Matsuzawa 2016]
- 282 mM-1 s-1 for alpha-D-Xyl-(1->6)-beta-D-Glc-(1->4)-[beta-D-Gal-(1->2)-alpha-D-Xyl-(1->6)]-beta-D-Glc-(1->4)-[beta-D-Gal-(1->2)-alpha-D-Xyl-(1->6)]-beta-D-Glc (pH 4.5, 60°C); Aspergillus oryzae [Matsuzawa 2016]
- 678 mM-1 s-1 for alpha-D-Xyl-(1->6)-beta-D-Glc-(1->4)-[alpha-D-Xyl-(1->6)]-beta-D-Glc-(1->4)-[alpha-D-Xyl-(1->6)]-beta-D-Glc-(1->4)-beta-D-Glc (pH 4.5, 60°C); Aspergillus oryzae [Matsuzawa 2016]

Specific activity:
- overview: assay methods; Arabidopsis thaliana [Rose 2002]
- 0.23 µmol/min/mg (substrate: 4-nitrophenyl beta-D-glucopyranoside, pH 4.5, 60°C); Aspergillus oryzae [Matsuzawa 2016]
- 1 µmol/min/mg (pH 4.5, 40°C, substrate: beta-glucan); Aspergillus niger [Hasper 2002]
- 1 µmol/min/mg (pH 4.5, 40°C, substrate: chemically modified cellulose); Aspergillus niger [Hasper 2002]
- 1.32 µmol/min/mg (substrate: 4-nitrophenyl beta-D-galactopyranoside, pH 4.5, 60°C); Aspergillus oryzae [Matsuzawa 2016]
- 1294 µmol/min/mg (pH 6.2, 35°C); Pisum sativum [Matsumoto 1997]
- 19 µmol/min/mg (pH 4.5, 40°C, substrate: tamarind xyloglucan); Aspergillus niger [Hasper 2002]
- 226 µmol/min/mg (substrate: alpha-D-Xyl-(1->6)-beta-D-Glc, pH 4.5, 60°C); Aspergillus oryzae [Matsuzawa 2016]
- 260 µmol/min/mg (21°C, pH 5.0); Aspergillus aculeatus [Pauly 1999]
- 296 µmol/min/mg (substrate: alpha-D-Xyl-(1->6)-beta-D-Glc-(1->4)-[beta-D-Gal-(1->2)-alpha-D-Xyl-(1->6)]-beta-D-Glc-(1->4)-[alpha-D-Xyl-(1->6)]-beta-D-Glc, pH 4.5, 60°C); Aspergillus oryzae [Matsuzawa 2016]
- 297 µmol/min/mg (substrate: alpha-D-Xyl-(1->6)-beta-D-Glc-(1->4)-[beta-D-Gal-(1->2)-alpha-D-Xyl-(1->6)]-beta-D-Glc-(1->4)-[beta-D-Gal-(1->2)-alpha-D-Xyl-(1->6)]-beta-D-Glc, pH 4.5, 60°C); Aspergillus oryzae [Matsuzawa 2016]
- 38.42 µmol/min/mg; Aspergillus oryzae [Kato 1985]
- 422 µmol/min/mg (substrate: alpha-D-Xyl-(1->6)-beta-D-Glc-(1->4)-[alpha-D-Xyl-(1->6)]-beta-D-Glc-(1->4)-beta-D-Glc, pH 4.5, 60°C); Aspergillus oryzae [Matsuzawa 2016]
- 427 µmol/min/mg (substrate: alpha-D-Xyl-(1->6)-beta-D-Glc-(1->4)-[alpha-D-Xyl-(1->6)]-beta-D-Glc-(1->4)-[alpha-D-Xyl-(1->6)]-beta-D-Glc-(1->4)-beta-D-Glcol, pH 4.5, 60°C); Aspergillus oryzae [Matsuzawa 2016]
- 85 µmol/min/mg (with Xylbeta(1-6)Glcbeta(1-4)(Xylbeta(1-6))Glcbeta(1-4)(Xylbeta(1-6))Glcbeta(1-4)Glc); Oerskovia sp. [Yaoi 2007]

Function:
- physiological function (the combinations of beta-galactosidase LacA and isoprimeverose-producing oligoxyloglucan hydrolase IpeA is crucial for xyloglucan degradation. Specifically, the combination of LacA and IpeA is a key step in the degradation of xyloglucan oligosaccharides, because IpeA requires LacA for the removal of galactopyranosyl residues, which prevent IpeA activity, and LacA requires IpeA for the removal of isoprimeverose units, which interfere with the formation of the LacA-xyloglucan oligosaccharide complex); Aspergillus oryzae [Matsuzawa 2019]
- physiological function (the enzyme is involved in utilization of oligoxyloglucans as carbon sources); Aspergillus oryzae [Matsuzawa 2016]

Expression:
- up-regulated (the enzyme is expressed in xylose and xyloglucan media and is strongly induced in the presence of xyloglucan endo-xyloglucanase-hydrolyzed products); Aspergillus oryzae [Matsuzawa 2016]

Source tissue:
- commercial preparation; Aspergillus oryzae [Kato 1985]
- epicotyl; Vigna angularis [Kaku 2002, Tabuchi 1997]
- stem; Pisum sativum [Matsumoto 1997]

Post-translational modification:
- no glycoprotein (no N-glycosylation site); Aspergillus aculeatus [Pauly 1999]

Subunits:
- x * 105000, SDS-PAGE; Oerskovia sp. [Yaoi 2007]
- x * 23600, mass spectroscopy, x * 34000, SDS-PAGE, x * 23760, deduced from gene sequence; Aspergillus aculeatus [Pauly 1999]
- x * 32000, SDS-PAGE; Vigna angularis [Tabuchi 1997]
- x * 79440, mass spectroscopy, x * 79480, deduced from gene sequence; Thermobifida fusca [Irwin 2003]
- dimer (2 * 115000, SDS-PAGE); Aspergillus oryzae [Kato 1985]
- monomer (1 * 77000, SDS-PAGE); Pisum sativum [Matsumoto 1997]

Molecular weight:
- 105000 Da (x * 105000, SDS-PAGE); Oerskovia sp. [Yaoi 2007]
- 115000 Da (2 * 115000, SDS-PAGE); Aspergillus oryzae [Kato 1985]
- 230000 Da (gel filtration); Aspergillus oryzae [Kato 1985]
- 23600 Da (x * 23600, mass spectroscopy, x * 34000, SDS-PAGE, x * 23760, deduced from gene sequence); Aspergillus aculeatus [Pauly 1999]
- 23760 Da (x * 23600, mass spectroscopy, x * 34000, SDS-PAGE, x * 23760, deduced from gene sequence); Aspergillus aculeatus [Pauly 1999]
- 32000 Da (x * 32000, SDS-PAGE); Vigna angularis [Tabuchi 1997]
- 34000 Da (x * 23600, mass spectroscopy, x * 34000, SDS-PAGE, x * 23760, deduced from gene sequence); Aspergillus aculeatus [Pauly 1999]
- 70000 Da (gel filtration); Pisum sativum [Matsumoto 1997]
- 77000 Da (1 * 77000, SDS-PAGE); Pisum sativum [Matsumoto 1997]
- 79440 Da (x * 79440, mass spectroscopy, x * 79480, deduced from gene sequence); Thermobifida fusca [Irwin 2003]
- 79480 Da (x * 79440, mass spectroscopy, x * 79480, deduced from gene sequence); Thermobifida fusca [Irwin 2003]

pH optimum:
- 4.5; Aspergillus niger, Oerskovia sp. [Hasper 2002, Yaoi 2007]
- 5; Aspergillus oryzae [Kato 1985]
- 7.5 (assay at); Thermobifida fusca [Irwin 2003]

pH range:
- 3-3.8; Aspergillus aculeatus [Pauly 1999]
- 3.5-5; Aspergillus niger [Hasper 2002]
- 3.5-7.5; Oerskovia sp. [Yaoi 2007]
- 6-9.4; Thermobifida fusca [Irwin 2003]

Temperature optimum:
- 55 °C; Aspergillus niger, Oerskovia sp. [Hasper 2002, Yaoi 2007]
- 60 °C; Aspergillus oryzae [Kato 1985]

pI:
- 3.9 (isoelectric focusing); Aspergillus oryzae [Kato 1985]
- 8.1 (chromatofocusing); Pisum sativum [Matsumoto 1997]

pH stability:
- 3.5-7.5; Oerskovia sp. [Yaoi 2007]
- 5-7 (45°C, 10 min, stable); Aspergillus oryzae [Kato 1985]

Thermal stability:
- 30 °C (145 h, 90% residual activity); Aspergillus niger [Hasper 2002]
- 45 °C (more than 90% of the enzyme activity retained); Oerskovia sp. [Yaoi 2007]
- 50 °C (2 h, loss of 80% of activity); Aspergillus aculeatus [Pauly 1999]
- 50 °C (stable up to); Aspergillus oryzae [Kato 1985]
- 55 °C (16 h, full activity); Thermobifida fusca [Irwin 2003]
- 55 °C (48 h, 50% residual activity); Aspergillus niger [Hasper 2002]
- 60 °C (16 h, 75% residual activity); Thermobifida fusca [Irwin 2003]

Stability:
- very stable below 35°C; Aspergillus aculeatus [Pauly 1999]

Cloning:
- expressed in Pichia pastoris; Aspergillus oryzae [Matsuzawa 2016]
- expression in Aspergillus oryzae; Aspergillus aculeatus [Pauly 1999]
- expression in Escherichia coli; Thermobifida fusca [Irwin 2003]
- overview: gene family; Arabidopsis thaliana [Rose 2002]

Purification:
- by anion-exchange chromatography and gel filtration; Oerskovia sp. [Yaoi 2007]

Application:
- biotechnology (method for rapidly identifying six of the most commonly found xyloglucan oligosaccharide units using purified enzyme); Penicillium sp. [Konishi 1998]
- biotechnology (use of fungal and plant enzyme during liquefaction of raw and blanched apple); Trichoderma viride, Malus malus [Vincken 1997]

Names used:
- IPase; Oerskovia sp., Aspergillus oryzae [Yaoi 2007, Matsuzawa 2016]
- IpeA; Aspergillus oryzae [Matsuzawa 2019, Matsuzawa 2016]
- isoprimeverose-producing oligoxyloglucan hydrolase; Oerskovia sp., Aspergillus oryzae [Yaoi 2007, Matsuzawa 2019, Matsuzawa 2016]

References:
[Rose 2002] Rose, J.K.C.; Braam, J.; Fry, S.C.; Nishitani, K. The XTH family of enzymes involved in xyloglucan endotransglucosylation and endohydrolysis: Current perspectives and a new unifying nomenclature (2002), Plant Cell Physiol., 43, 1421-1435.
[Kato 1985] Kato, Y.; Matsushita, J.; Kubodera, T.; Matsuda, K. A novel enzyme producing isoprimeverose from oligoxyloglucans of Aspergillus oryzae (1985), J. Biochem., 97, 801-810.
[Hasper 2002] Hasper, A.A.; Dekkers, E.; Van Mil, M.; Van de Vondervoort, P.J.I.; De Graaff, L.H. EglC, a new endoglucanase from Aspergillus niger with major activity towards xyloglucan (2002), Appl. Environ. Microbiol., 68, 1556-1560.
[Matsumoto 1997] Matsumoto, T.; Sakai, F.; Hayashi, T. A xyloglucan-specific endo-1,4-beta-glucanase isolated from auxin-treated pea stems (1997), Plant Physiol., 114, 661-667.
[Kaku 2002] Kaku, T.; Tabuchi, A.; Wakabayashi, K.; Kamisaka, S.; Hoson, T. Action of xyloglucan hydrolase within the native cell wall architecture and its effect on cell wall extensibility in azuki bean epicotyls (2002), Plant Cell Physiol., 43, 21-26.
[Irwin 2003] Irwin, D.C.; Cheng, M.; Xiang, B.; Rose, J.K.C.; Wilson, D.B. Cloning, expression and characterization of a family-74 xyloglucanase from Thermobifida fusca (2003), Eur. J. Biochem., 270, 3083-3091.
[Vincken 1997] Vincken, J.P.; van den Broek, L.A.M.; van der Lei, D.D.; Beldman, G.; Voragen, A.G.J. Fungal and plant xyloglucanases may act in concert during liquefaction of apples (1997), J. Sci. Food Agric., 73, 407-416.
[Tabuchi 1997] Tabuchi, A.; Kamisaka, S.; Hoson, T. Purification of xyloglucan hydrolase/endotransferase from cell walls of azuki bean epicotyls (1997), Plant Cell Physiol., 38, 653-658.
[Pauly 1999] Pauly, M.; Andersen, L.N.; Kauppinen, S.; Kofod, L.V.; York, W.S.; Albersheim, P.; Darvill, A. A xyloglucan-specific endo-beta-1,4-glucanase from Aspergillus aculeatus: expression cloning in yeast, purification and characterization of the recombinant enzyme (1999), Glycobiology, 9, 93-100.
[Konishi 1998] Konishi, T.; Mitsuishi, Y.; Kato, Y. Analysis of the oligosaccharide units of xyloglucans by digestion with isoprimeverose-producing oligoxyloglucan hydrolase followed by anion-exchange chromatography (1998), Biosci. Biotechnol. Biochem., 62, 2421-2424.
[Yaoi 2007] Yaoi, K.; Hiyoshi, A.; Mitsuishi, Y. Screening, purification and characterization of a prokaryotic isoprimeverose-producing oligoxyloglucan hydrolase from Oerskovia sp. Y1 (2007), J. Appl. Glycosci., 54, 91-94.
[Matsuzawa 2019] Matsuzawa, T.; Watanabe, M.; Kameda, T.; Kameyama, A.; Yaoi, K. Cooperation between beta-galactosidase and an isoprimeverose-producing oligoxyloglucan hydrolase is key for xyloglucan degradation in Aspergillus oryzae (2019), FEBS J., 286, 3182-3193 .
[Matsuzawa 2016] Matsuzawa, T.; Mitsuishi, Y.; Kameyama, A.; Yaoi, K. Identification of the gene encoding isoprimeverose-producing oligoxyloglucan hydrolase in Aspergillus oryzae (2016), J. Biol. Chem., 291, 5080-5087 .